Cardiolipin Biosynthesis
Source: PathBank, through Pathway Commons. Organism: Homo sapiens.
The pairs below are inferred automatically from reactions and complexes. Any citations are for those, not for the pair itself.

Network:
- CDS2 catalyses a step that precedes the step catalysed by CRLS1 [PMID 3718705, 8380172, 9407135, 9889000, 16457353, 16547353 and 1 more]; PGS1 [PMID 3718705, 8380172, 9407135, 9889000, 14702039].
- GPAM catalyses a step that precedes the step catalysed by AGPAT5 [PMID 18238778, 18718904, 19336658, 21173190].
- sn-glycerol 3-phosphate is consumed under control of GPAM, PGS1.
- dihydroxyacetone phosphate is consumed under control of GPD1.
- CTP is consumed under control of CDS2.
- long-chain fatty acyl-CoA is consumed under control of AGPAT5, GPAM.
- sn-glycerol 3-phosphate is used to produce Coenzyme A, cytidine 5'-monophosphate.
- dihydroxyacetone phosphate is used to produce sn-glycerol 3-phosphate.
- long-chain fatty acyl-CoA is used to produce Coenzyme A.
- Each of AGPAT5, GPAM controls production of Coenzyme A.
- CRLS1 controls production of cytidine 5'-monophosphate; cardiolipin(2-) [PMID 16457353, 16678169].
- GPD1 controls production of sn-glycerol 3-phosphate.
- PGS1 controls production of cytidine 5'-monophosphate.
- sn-glycerol 3-phosphate reacts with long-chain fatty acyl-CoA.

Genes (6): AGPAT5, CDS2, CRLS1, GPAM, GPD1, PGS1
Small molecules (7): CTP; Coenzyme A; cardiolipin(2-); cytidine 5'-monophosphate; dihydroxyacetone phosphate; long-chain fatty acyl-CoA; sn-glycerol 3-phosphate